Pathway figure: MiR-181b/SOCS2/JAK2/STAT5 signaling axis promotes the progression of HB
Paper: Insights into the mechanisms of microRNAs in hepatoblastoma: from diagnosis to treatment. Meng Kong, et al. Precis Clin Med. 2025 Dec;8(4). PMC12699220, F2
Text mining of the figure suggests these Homo sapiens genes: SRC, SOCS2, JAK2

Caption: The miR-181b/SOCS2/JAK2/STAT5 signaling axis promotes the progression of HB. miR-181b-5p is highly expressed in HB tissues and cells. In addition, SOCS2 is a direct target gene of miR-181b-5p, which can specifically target and bind to the 3' untranslated region of SOCS2 mRNA. The binding of these two proteins leads to significant negative regulation of SOCS2 at both the mRNA and protein levels, indicating that the expression of SOCS2 is effectively suppressed by miR-181b-5p. By targeting and inhibiting the expression of SOCS2, the negative regulatory effect of SOCS2 on the JAK2/STAT5 pathway is relieved, resulting in abnormal activation of this pathway, which enhances HB cell migration, invasion, metastasis, and epithelial‒mesenchymal transition, ultimately promoting the progression of HB. Therefore, the miR-181b-5p/SOCS2/JAK2/STAT5 signaling axis has been identified as a key oncogenic pathway driving the occurrence and development of HB, providing important evidence for understanding the molecular basis of HB and developing potential targeted therapeutic strategies
